Pathway figure: cGAS-STING signaling pathway and the crosstalk with mitochondrial metabolism
Paper: The cGAS-STING pathway and mitochondrial metabolism: from mechanistic insights to therapeutic potential in tumor. Kui Zhao, et al. J Transl Med. 2026;24(NA). PMC12930971, F2
Candidate Homo sapiens genes, from OCR of the figure and alias matching: IRF3, TBK1, ACSL1, SENP3, CGAS, KEAP1

Caption: cGAS-STING signaling pathway and the crosstalk with mitochondrial metabolism. (Abbreviations: 4-OI: 4-octyl itaconate, ACSL1: acyl-CoA synthetase long-chain family member 1, cGAS: cyclic GMP-AMP synthase, ETC: electron transport chain, FAD: flavin adenine dinucleotide, FADH: flavin adenine dinucleotide (reduced), FAO: fatty acid β-oxidation, G-6-P: glucose-6-phosphate, F-6-P: fructose-6-phosphate, GLUT1: glucose transporter type 1, GSH: glutathione, HIF-1α: hypoxia-inducible factor 1-alpha, HK: hexokinase, KEAP1: Kelch-like ECH-associated protein 1, mtDNA: mitochondrial DNA, NAD⁺: nicotinamide adenine dinucleotide (oxidized), NADH: nicotinamide adenine dinucleotide (reduced), NRF2: nuclear factor erythroid 2-related factor 2, OXPHOS: oxidative phosphorylation, PFK-1: phosphofructokinase-1, PFKFB3: 6-phosphofructo-2-kinase/fructose-2,6-bisphosphatase 3, PKM2: pyruvate kinase M2, PPAR-γ: peroxisome proliferator-activated receptor gamma, ROS: reactive oxygen species, SENP3: SUMO-specific protease 3, STING: stimulator of interferon genes, TCA: tricarboxylic acid, TBK1: TANK-binding kinase 1)
